Organism: Arabidopsis thaliana
Assembly: Heterooctamer

Components:
- LSM4 (Sm-like protein LSM4, UniProt F4K4E3), 1 copy
- PAT1 (Protein PAT1 homolog, UniProt Q0WPK4), 1 copy
- LSM2 (Sm-like protein LSM2, UniProt Q1H595), 1 copy
- LSM1B (Sm-like protein LSM1B, UniProt Q8LFL8), 1 copy
- LSM3B (Sm-like protein LSM3B, UniProt Q9C6K5), 1 copy
- LSM5 (Sm-like protein LSM5, UniProt Q9FKB0), 1 copy
- LSM6A (Sm-like protein LSM6A, UniProt Q9M1Z3), 1 copy
- LSM7 (Sm-like protein LSM7, UniProt Q9SI54), 1 copy

Evidence: biological system reconstruction evidence based on inference from background scientific knowledge used in manual assertion (ECO:0005547)
References: PMID 25603932, PMID 23620288, PMID 23221597

Complex: LSM1-7-PAT1 complex, variant LSM1B-LSM3B-LSM6A-PAT1
Complex Portal accession: CPX-1348

A cytoplasmic complex essential for P-body formation and deadenylation-dependent decapping of mRNA thereby regulating mRNA decay and subsequent degradation by the 5-to-3-prime pathway. Loss of LMS1 subunits leads to a range of severe developmental abnormalities.

Properties: Based on data from mammalian and yeast orthologues the LSM1-7 ring forms first and subsequently binds Pat1 and the relevant mRNA. Arabidopsis has 2 loci for LSM1, LSM3 & LSM6 each and 3 for PAT1 resulting in a large range of variants.

Gene Ontology: P-body (GO:0000932); mRNA binding (GO:0003729); deadenylation-dependent decapping of nuclear-transcribed mRNA (GO:0000290); Lsm1-7-Pat1 complex (GO:1990726)